Pathway: menaquinone biosynthesis
Organism: Mycobacterium marinum (strain ATCC BAA-535 / M)

Class: Quinol/quinone metabolism

Member: o-succinylbenzoate synthase, gene menC (MMAR_0899), UniProt B2HRP4, EC 4.2.1.113
  (1R,6R)-6-hydroxy-2-succinyl-cyclohexa-2,4-diene-1-carboxylate = 2-succinylbenzoate + H2O [RHEA:10196]
  Cofactors: a divalent metal cation
  Function: Converts 2-succinyl-6-hydroxy-2,4-cyclohexadiene-1-carboxylate (SHCHC) to 2-succinylbenzoate (OSB).
  Evidence for the pathway: by sequence model
Member: 2-succinyl-5-enolpyruvyl-6-hydroxy-3-cyclohexene-1-carboxylate synthase, gene menD (MMAR_0901), UniProt B2HRP6, EC 2.2.1.9
  isochorismate + 2-oxoglutarate + H(+) = 5-enolpyruvoyl-6-hydroxy-2-succinyl-cyclohex-3-ene-1-carboxylate + CO2 [RHEA:25593]
  Cofactors: Mg(2+), Mn(2+), thiamine diphosphate
  Function: Catalyzes the thiamine diphosphate-dependent decarboxylation of 2-oxoglutarate and the subsequent addition of the resulting succinic semialdehyde-thiamine pyrophosphate anion to isochorismate to yield 2-succinyl-5-enolpyruvyl-6-hydroxy-3-cyclohexene-1-carboxylate (SEPHCHC).
  Evidence for the pathway: by sequence model

Sub-pathway: menaquinol from 1,4-dihydroxy-2-naphthoate
Step 2 of 2: Demethylmenaquinone methyltransferase, gene menG (MMAR_0907), UniProt B2HRQ2, EC 2.1.1.163
  a 2-demethylmenaquinol + S-adenosyl-L-methionine = a menaquinol + S-adenosyl-L-homocysteine + H(+) [RHEA:42640]
  Evidence for the pathway: by sequence model
